MNXR160477: Pyrodoxine-5-phosphate synthase b

Reaction: 2-Amino-3-oxo-4-phosphonooxybutyrate = 3-Amino-2-oxopropyl phosphate + CO2
Not balanced or not checked.

The same reaction in each source database:
- BiGG PDX5PSb (Pyrodoxine-5-phosphate synthase b): CO2 CO2 + 3-Amino-2-oxopropyl phosphate = H+ + 2-Amino-3-oxo-4-phosphonooxybutyrate
